D-arabinitol metabolism in Yersinia pestis

Class: Carbohydrate metabolism

Member: D-arabinitol 4-dehydrogenase, gene dalD (YPO2325), UniProt P58709, EC 1.1.1.11
  D-arabinitol + NAD(+) = D-xylulose + NADH + H(+) [RHEA:17921]
